Ortholog: Kip1 ubiquitination-promoting complex protein 1
KEGG ortholog K12169
Symbol: KPC1, RNF123
EC: 2.3.2.27

[Functional classification]
KEGG Orthology (KO) > Brite Hierarchies > Protein families: genetic information processing > Ubiquitin system
Enzymes > 2. Transferases > 2.3  Acyltransferases > 2.3.2  Aminoacyltransferases > 2.3.2.27  RING-type E3 ubiquitin transferase
Ubiquitin system > Ubiquitin ligases (E3) > Single Ring-finger type E3 > Other single Ring-finger type E3
Ubiquitin system > Ubiquitin ligases (E3) > Multi subunit type E3 > KPC complex

[Genes in model organisms]
Homo sapiens (human): RNF123
Mus musculus (house mouse): Rnf123
Drosophila melanogaster (fruit fly): Kpc1
Arabidopsis thaliana (thale cress): RKP
Rattus norvegicus (rat): Rnf123
Danio rerio (zebrafish): rnf123
Oryza sativa japonica (Japanese rice): 4343974

[References]
Zhao J et al. KPC1 expression and essential role after acute spinal cord injury in adult rat. Neurochem Res 36:549-58 (2011) doi:10.1007/s11064-010-0377-y
Kamura T et al. Cytoplasmic ubiquitin ligase KPC regulates proteolysis of p27(Kip1) at G1 phase. Nat Cell Biol 6:1229-35 (2004) doi:10.1038/ncb1194
